Curated lipid reactions of one Homo sapiens enzyme (SwissLipids):

- 1-monocaprylglycerol + H2O => decanoate + glycerol + H+ [RHEA:44321]
- 1-monolauroylglycerol + H2O => glycerol + H+ + dodecanoate [RHEA:44317]
- H2O + 1-monomyristoylglycerol => glycerol + tetradecanoate + H+ [RHEA:44313]
- H2O + 2-hexadecanoyl-sn-glycerol => glycerol + hexadecanoate + H+ [RHEA:39964]
- H2O + 2-(9Z)-octadecenoylglycerol => (9Z)-octadecenoate + H+ + glycerol [RHEA:38492]
- 1-(9Z)-octadecenoylglycerol + H2O => H+ + glycerol + (9Z)-octadecenoate [RHEA:38488]
- H2O + 2-(9Z,12Z-octadecadienoyl)-sn-glycerol => (9Z,12Z)-octadecadienoate + H+ + glycerol [RHEA:44733]
- H2O + 2-(5Z,8Z,11Z,14Z)-eicosatetraenoylglycerol => (5Z,8Z,11Z,14Z)-eicosatetraenoate + glycerol + H+ [RHEA:26133]
- 1-arachidonoylglycerol + H2O => (5Z,8Z,11Z,14Z)-eicosatetraenoate + glycerol + H+ [RHEA:44729]
- H2O + 1-(9Z-octadecenoyl)-sn-glycero-3-phospho-L-serine => H+ + sn-glycero-3-phosphoserine + (9Z)-octadecenoate [RHEA:40500]
- H2O + 1-hexadecanoyl-sn-glycero-3-phospho-L-serine => H+ + hexadecanoate + sn-glycero-3-phosphoserine [RHEA:44553]
- 1-octadecanoyl-sn-glycero-3-phosphoserine + H2O => H(+) + octadecanoate + sn-glycero-3-phospho-L-serine [RHEA:51185]
- 1-hexadecanoylglycerol + H2O => hexadecanoate + H+ + glycerol [RHEA:39960]
- H2O + 1-octadecanoylglycerol => H+ + glycerol + octadecanoate [RHEA:38364]
- 1-eicosanoylglycerol + H2O => eicosanoate + glycerol + H(+) [RHEA:47073]
- 1-(11Z-eicosenoyl)-glycerol + H2O => (11Z)-eicosenoate + glycerol + H(+) [RHEA:58077]
- 1-docosanoylglycerol + H2O => docosanoate + glycerol + H(+) [RHEA:58081]
- 1-(13Z-docosenoyl)-glycerol + H2O => (13Z)-docosenoate + glycerol + H(+) [RHEA:58085]
- 1-(7Z,10Z,13Z,16Z-docosatetraenoyl)-glycerol + H2O => (7Z,10Z,13Z,16Z)-docosatetraenoate + glycerol + H(+) [RHEA:58089]
- 1-(4Z,7Z,10Z,13Z,16Z,19Z-docosahexaenoyl)-glycerol + H2O => (4Z,7Z,10Z,13Z,16Z,19Z)-docosahexaenoate + glycerol + H(+) [RHEA:58093]
- 1-tetracosanoylglycerol + H2O => glycerol + H(+) + tetracosanoate [RHEA:58097]
- 1-(15Z-tetracosenoyl)-glycerol + H2O => (15Z)-tetracosenoate + glycerol + H(+) [RHEA:58101]
- 1 1-monolinolein + 1 H2O => 1 H+ + 1 glycerol + 1 (9Z,12Z)-octadecadienoate [RHEA:48429]
- 1-(9Z,12Z,15Z-octadecatrienoyl)-glycerol + H2O => (9Z,12Z,15Z)-octadecatrienoate + glycerol + H(+) [RHEA:58041]
- 1-hexadecanoyl-2-(10-hydroxyoctadecanoyl)-sn-glycero-3-phospho-L-serine + H2O => 1-hexadecanoyl-sn-glycero-3-phospho-L-serine + 10-hydroxyoctadecanoate + H(+) [RHEA:59373]
- 1-octadecanoyl-2-(10-hydroxyoctadecanoyl)-sn-glycero-3-phospho-L-serine + H2O => 1-octadecanoyl-sn-glycero-3-phosphoserine + 10-hydroxyoctadecanoate + H(+) [RHEA:59369]
- 1-octadecanoyl-2-(9,10-epoxyoctadecanoyl)-sn-glycero-3-phospho-L-serine + H2O => 1-octadecanoyl-sn-glycero-3-phosphoserine + 9,10-epoxyoctadecanoate + H(+) [RHEA:59365]

This is ABHD12 (Lysophosphatidylserine lipase ABHD12, Q8N2K0), Homo sapiens.